Automatic matches of the figure's words to Homo sapiens gene names (unchecked): TNR, TMTC1, TNXB, TNN, TNC

Caption: TN cell bodies (indicated by open circles) are located in the olfactory bulb and ventral telencephalon. Most TN fibres project to the forebrain and midbrain, but some enter the optic nerve and extend to the retina. Dashed lines outline the optic nerve.
Paper: Olfactoretinal centrifugal input modulates zebrafish retinal ganglion cell activity: a possible role for dopamine-mediated Ca2+ signalling pathways. Luoxiu Huang, et al. J Physiol. 2005 Dec 15;569(Pt 3):939-948. PMC1464265, Figure 1
Pathway figure: Olfactoretinal centrifugal input modulates zebrafish retinal ganglion cell activity: a possible role for dopamine-mediated Ca2+ signalling pathways
